Possible Homo sapiens genes, matched automatically to the figure's text: EGFR, MASP2, ROBO4, ERBB2, PARVA

Caption: Merging network associated with the EGFR/ERBB2 signaling pathway by IPA-identified three networks (#1, #5, and #12 in ). EGFR and ERK1/2 are weakly downregulated, and NFKB1 and ERBB2 are strongly upregulated in ovarian cancer patients. The network shapes show the categories of the proteins. In the IPA network, red indicates ovarian cancer upregulation, green, downregulation, orange, predicted upregulation, and blue, predicted downregulation and the color intensity indicates the magnitude of the relative change in protein expression.
Paper: Convergence of Plasma Metabolomics and Proteomics Analysis to Discover Signatures of High-Grade Serous Ovarian Cancer. Hee-Sung Ahn, et al. Cancers (Basel). 2020 Nov;12(11):3447. PMC7709037, F3
Pathway figure: Merging network associated with the EGFR/ERBB2 signaling pathway by IPA-identified three networks (#1, #5, and #12 in )
